Type III iodothyronine deiodinase (gene DIO3, UniProt P55073, HMDBP09381, locus 14q32); also called 5DIII, DIOIII, Type 3 DI, Type-III 5'-deiodinase

Organism: Homo sapiens
Type: enzyme
EC: 1.21.99.3
Location: Cell membrane; Endosome membrane; Single-pass type II membrane protein; Single-pass type II membrane protein
General function: Involved in thyroxine 5'-deiodinase activity
Specific function: Responsible for the deiodination of T4 (3,5,3',5'-tetraiodothyronine) into RT3 (3,3',5'-triiodothyronine) and of T3 (3,5,3'-triiodothyronine) into T2 (3,3'-diiodothyronine). RT3 and T2 are inactive metabolites. May play a role in preventing premature exposure of developing fetal tissues to adult levels of thyroid hormones. Can regulate circulating fetal thyroid hormone concentrations throughout gestation. Essential role for regulation of thyroid hormone inactivation during embryological development.
Domains: T4_deiodinase (PF00837)

Associated metabolites:
Thyroxine; Thyroxine sulfate; Iodide; Liothyronine; I(-); Hydrogen Ion

Gene Ontology:
Biological process: hormone biosynthetic process; thyroid hormone generation; cellular nitrogen compound metabolic process
Cellular component: endosome membrane; integral to membrane; plasma membrane
Function: catalytic activity; thyroxine 5'-deiodinase activity; oxidoreductase activity
Molecular function: thyroxine 5'-deiodinase activity; thyroxine 5-deiodinase activity
Process: metabolic process; oxidation reduction

References:
PMID 15489334, PMID 12508121, PMID 7593630, PMID 12419801